Organism: Bradyrhizobium sp. (strain BTAi1 / ATCC BAA-1182)

Sub-pathway: L-homocysteine from S-adenosyl-L-homocysteine
Step 1 of 1: Adenosylhomocysteinase, gene ahcY (BBta_5698), UniProt A5ENA7, EC 3.13.2.1
  S-adenosyl-L-homocysteine + H2O = L-homocysteine + adenosine [RHEA:21708]
  Cofactors: NAD(+)
  Location: Cytoplasm
  Evidence for the pathway: by sequence model

Pathway: L-homocysteine biosynthesis (amino-acid biosynthesis) in Bradyrhizobium sp. (strain BTAi1 / ATCC BAA-1182).
